MicroRNA global profiling in cystic fibrosis cell lines reveals dysregulated pathways related with inflammation, cancer, growth, glucose and lipid metabolism, and fertility: an exploratory study
MicroRNA global profiling in cystic fibrosis cell lines reveals dysregulated pathways related with inflammation, cancer, growth, glucose and lipid metabolism, and fertility: an exploratory study. Cecilia Catellani, et al. Acta Biomed. 2022;93(3):e2022133. PMC9335447, F6a

Ras signalling pathway (A). TGF beta signalling pathway (B). JAK-STAT signalling pathway (C). Insulin signalling pathway (D). MiRNAs and their regulated genes (in yellow boxes) involved in these signalling cascades are connected by dashed lines. The up/down regulation of each miRNA is shown with arrows (orange or blue for CFBE41o- or IB3 respectively). Continuous violet lines specify the regulated gene. Graphical pathways were obtained from the Kyoto Encyclopedia of Genes and Genomes (https://www.genome.jp/kegg/).

Candidate Homo sapiens genes, from OCR of the figure and alias matching: TGFB1, TGFB2, TGFB3, SULT1A1, ST8SIA4, BMP2, SHC1, IGF1R, KDR, KIT, NTRK2, TSPAN31, NANS, VEGFA, IFNG, BMP1, BMP3, BMP4, BMP5, BMP6, BMP7, BMP8A, BMP8B, BMP10, BMP15, GDF1, GDF2, GDF3, GDF5, GDF6, GDF7, BAMBI, ROBO1, CBLIF, MIF, MT3, TRPV4, SMN1, L1CAM, RPS10, PSMD6, SON, RBBP9, MAK, ALPK3, SMAR, SMAD1, SMAD4, SMAD5, SMAD6, SMAD7, SMAD9, SMAD2, SMAD3, TRE-TTC3-1, TREH, SKA1, BRSK2, EPHB2, MAPK1, MAPK3, IDO1, RHOA, REL, ADCY1, ADCY2, ADCY3, ADCY4, ADCY5, ADCY6, ADCY7, ADCY8, ADCY9, ADCY10, RPS6KB1, PPP2CB, COCH, PIK3R1, MAPK8, MAPK9, MAPK10, LIX1
